Other reactions (pathway) (part 7 of 11)

ModelSEED model template for archaea, version 6. Each reaction is followed by the functional roles that bring it into a model.

ATP + tetradecenoate + 2-Acyl-sn-glycero-3-phosphoethanolamine tetradec-7-enoyl => PPi + AMP + H+ + phosphatidylethanolamine ditetradec-7-enoyl (rxn07948; gapfilling)
  requires: 2-acylglycerophosphoethanolamine acyltransferase (EC 2.3.1.40) OR Acyl-[acyl-carrier-protein] synthetase (EC 6.2.1.20)
ATP + Palmitate + 2-Acyl-sn-glycero-3-phosphoethanolamine (n-C16:0) => PPi + AMP + H+ + phosphatidylethanolamine dihexadecanoyl (rxn07949; gapfilling)
  requires: 2-acylglycerophosphoethanolamine acyltransferase (EC 2.3.1.40) OR Acyl-[acyl-carrier-protein] synthetase (EC 6.2.1.20)
ATP + hexadecenoate + 2-Acyl-sn-glycero-3-phosphoethanolamine hexadec-9-enoyl => PPi + AMP + H+ + phosphatidylethanolamine dihexadec-9enoyl (rxn07950; gapfilling)
ATP + ocdca + 2-Acyl-sn-glycero-3-phosphoethanolamine (n-C18:0) => PPi + AMP + H+ + phosphatidylethanolamine dioctadecanoyl (rxn07951; gapfilling)
  requires: 2-acylglycerophosphoethanolamine acyltransferase (EC 2.3.1.40) OR Acyl-[acyl-carrier-protein] synthetase (EC 6.2.1.20)
ATP + octadecenoate + 2-Acyl-sn-glycero-3-phosphoethanolamine octadec-11-enoyl => PPi + AMP + H+ + phosphatidylethanolamine dioctadec-11-enoyl (rxn07952; gapfilling)
  requires: 2-acylglycerophosphoethanolamine acyltransferase (EC 2.3.1.40) OR Acyl-[acyl-carrier-protein] synthetase (EC 6.2.1.20)
ATP + ddca + 2-Acyl-sn-glycero-3-phosphoglycerol dodecanoyl => PPi + AMP + H+ + Phosphatidylglycerol didodecanoyl (rxn07960; gapfilling)
ATP + Myristic acid + 2-Acyl-sn-glycero-3-phosphoglycerol tetradecanoyl => PPi + AMP + H+ + Phosphatidylglycerol ditetradecanoyl (rxn07961; gapfilling)
ATP + tetradecenoate + 2-Acyl-sn-glycero-3-phosphoglycerol tetradec-7-enoyl => PPi + AMP + H+ + Phosphatidylglycerol ditetradec-7-enoyl (rxn07962; gapfilling)
ATP + Palmitate + 2-Acyl-sn-glycero-3-phosphoglycerol hexadecanoyl => PPi + AMP + H+ + Phosphatidylglycerol dihexadecanoyl (rxn07963; gapfilling)
  requires: 2-acylglycerophosphoethanolamine acyltransferase (EC 2.3.1.40) OR Acyl-[acyl-carrier-protein] synthetase (EC 6.2.1.20)
ATP + hexadecenoate + 2-Acyl-sn-glycero-3-phosphoglycerol hexadec-9-enoyl => PPi + AMP + H+ + Phosphatidylglycerol dihexadec-9-enoyl (rxn07964; gapfilling)
  requires: 2-acylglycerophosphoethanolamine acyltransferase (EC 2.3.1.40) OR Acyl-[acyl-carrier-protein] synthetase (EC 6.2.1.20)
ATP + ocdca + 2-Acyl-sn-glycero-3-phosphoglycerol octadecanoyl => PPi + AMP + H+ + Phosphatidylglycerol dioctadecanoyl (rxn07965; gapfilling)
  requires: 2-acylglycerophosphoethanolamine acyltransferase (EC 2.3.1.40) OR Acyl-[acyl-carrier-protein] synthetase (EC 6.2.1.20)
ATP + octadecenoate + 2-Acyl-sn-glycero-3-phosphoglycerol octadec-11-enoyl => PPi + AMP + H+ + Phosphatidylglycerol dioctadec-11-enoyl (rxn07966; gapfilling)
  requires: 2-acylglycerophosphoethanolamine acyltransferase (EC 2.3.1.40) OR Acyl-[acyl-carrier-protein] synthetase (EC 6.2.1.20)
NADH + H+ + 2-Dehydro-L-gulonate <=> NAD + L-Idonate (rxn07969; gapfilling)
NADPH + H+ + 2-Dehydro-L-gulonate <=> NADP + L-Idonate (rxn07970; conditional)
(R)-3-hydroxy-cis-dodec-5-enoyl-[acyl-carrier protein] <=> H2O + trans-3-cis-5-dodecenoyl-[acyl-carrier protein] (rxn07976; gapfilling)
  requires: 3-hydroxyacyl-[acyl-carrier-protein] dehydratase, FabA form (EC 4.2.1.59) OR 3-hydroxyacyl-[acyl-carrier-protein] dehydratase, FabZ form (EC 4.2.1.59)
(R)-3-hydroxy-cis-myristol-7-eoyl-[acyl-carrier protein] <=> H2O + trans-3-cis-7-myristoleoyl-[acyl-carrier protein] (rxn07977; gapfilling)
  requires: 3-hydroxyacyl-[acyl-carrier-protein] dehydratase, FabA form (EC 4.2.1.59) OR 3-hydroxyacyl-[acyl-carrier-protein] dehydratase, FabZ form (EC 4.2.1.59)
(R)-3-hydroxy-cis-palm-9-eoyl-[acyl-carrier protein] <=> H2O + trans-3-cis-9-palmitoleoyl-[acyl-carrier protein] (rxn07978; gapfilling)
  requires: 3-hydroxyacyl-[acyl-carrier-protein] dehydratase, FabA form (EC 4.2.1.59)
R-3-Hydroxyoctadecanoyl-acyl-carrierprotein- <=> H2O + trans-octadec-2-enoyl-[acyl-carrier protein] (rxn07979; gapfilling)
  requires: 3-hydroxyacyl-[acyl-carrier-protein] dehydratase, FabZ form (EC 4.2.1.59)
(R)-3-hydroxy-cis-vacc-11-enoyl-[acyl-carrier protein] <=> H2O + trans-3-cis-11-vacceoyl-[acyl-carrier protein] (rxn07980; gapfilling)
  requires: 3-hydroxyacyl-[acyl-carrier-protein] dehydratase, FabA form (EC 4.2.1.59)
(R)-3-Hydroxyacyl-[acyl-carrier protein] <=> H2O + But-2-enoyl-[acyl-carrier protein] (rxn07981; gapfilling)
  requires: 3-hydroxyacyl-[acyl-carrier-protein] dehydratase, FabA form (EC 4.2.1.59)
NADPH + H+ + 3-oxo-cis-dodec-5-enoyl-[acyl-carrier protein] <=> NADP + (R)-3-hydroxy-cis-dodec-5-enoyl-[acyl-carrier protein] (rxn07987; gapfilling)
NADPH + H+ + 3-oxo-cis-myristol-7-eoyl-[acyl-carrier protein] <=> NADP + (R)-3-hydroxy-cis-myristol-7-eoyl-[acyl-carrier protein] (rxn07989; gapfilling)
NADPH + H+ + 3-oxo-cis-palm-9-eoyl-[acyl-carrier protein] <=> NADP + (R)-3-hydroxy-cis-palm-9-eoyl-[acyl-carrier protein] (rxn07991; gapfilling)
NADPH + H+ + 3-Oxooctadecanoyl-[acyl-carrier protein] <=> NADP + R-3-Hydroxyoctadecanoyl-acyl-carrierprotein- (rxn07992; gapfilling)
NADPH + H+ + 3-oxo-cis-vacc-11-enoyl-[acyl-carrier protein] <=> NADP + (R)-3-hydroxy-cis-vacc-11-enoyl-[acyl-carrier protein] (rxn07993; gapfilling)
Malonyl-acyl-carrierprotein- + cis-dec-3-enoyl-[acyl-carrier protein] => CO2 + ACP + 3-oxo-cis-dodec-5-enoyl-[acyl-carrier protein] (rxn07997; gapfilling)
Malonyl-acyl-carrierprotein- + cis-dodec-5-enoyl-[acyl-carrier protein] => CO2 + ACP + 3-oxo-cis-myristol-7-eoyl-[acyl-carrier protein] (rxn07998; gapfilling)
Malonyl-acyl-carrierprotein- + Tetradecenoyl-ACP => CO2 + ACP + 3-oxo-cis-palm-9-eoyl-[acyl-carrier protein] (rxn08000; gapfilling)
Malonyl-acyl-carrierprotein- + Palmitoyl-ACP => CO2 + ACP + 3-Oxooctadecanoyl-[acyl-carrier protein] (rxn08001; gapfilling)
Malonyl-acyl-carrierprotein- + Hexadecenoyl-ACP => CO2 + ACP + 3-oxo-cis-vacc-11-enoyl-[acyl-carrier protein] (rxn08002; gapfilling)
H2O + L-alanine-D-glutamate-meso-2,6-diaminoheptanedioate-D-alanine <=> D-Alanine + L-alanine-D-glutamate-meso-2,6-diaminoheptanedioate (rxn08007; gapfilling)
H2O + 5'-Deoxyadenosine <=> Adenine + 5'-deoxyribose (rxn08013; gapfilling)
ATP + Myristic acid + ACP => PPi + AMP + H+ + Myristoyl-ACP (rxn08014; gapfilling)
ATP + ACP + tetradecenoate => PPi + AMP + 2 H+ + Tetradecenoyl-ACP (rxn08015; gapfilling)
  requires: Acyl carrier protein
ATP + Palmitate + ACP => PPi + AMP + 2 H+ + Palmitoyl-ACP (rxn08016; gapfilling)
  requires: 2-acylglycerophosphoethanolamine acyltransferase (EC 2.3.1.40) OR Acyl-[acyl-carrier-protein] synthetase (EC 6.2.1.20)
ATP + ACP + hexadecenoate => PPi + AMP + 2 H+ + Hexadecenoyl-ACP (rxn08017; gapfilling)
  requires: 2-acylglycerophosphoethanolamine acyltransferase (EC 2.3.1.40) OR (Acyl-[acyl-carrier-protein] synthetase (EC 6.2.1.20) AND Acyl carrier protein)
ATP + ACP + octadecenoate => PPi + AMP + 2 H+ + Octadecenoyl-ACP (rxn08018; gapfilling)
ATP + ocdca + ACP => PPi + AMP + 2 H+ + Octadecanoyl-ACP (rxn08019; gapfilling)
ATP + ddca + ACP => PPi + AMP + H+ + Dodecanoyl-ACP (rxn08020; gapfilling)
  requires: Acyl-[acyl-carrier-protein] synthetase (EC 6.2.1.20) AND 2-acylglycerophosphoethanolamine acyltransferase (EC 2.3.1.40) AND Acyl carrier protein
ATP + Decanoate + ACP => PPi + AMP + H+ + Decanoyl-ACP (rxn08021; gapfilling)
  requires: 2-acylglycerophosphoethanolamine acyltransferase (EC 2.3.1.40) OR (Acyl-[acyl-carrier-protein] synthetase (EC 6.2.1.20) AND Acyl carrier protein)
ATP + octanoate + ACP => PPi + AMP + H+ + Octanoyl-ACP (rxn08022; gapfilling)
  requires: 2-acylglycerophosphoethanolamine acyltransferase (EC 2.3.1.40) OR Acyl-[acyl-carrier-protein] synthetase (EC 6.2.1.20)
dTDP-4-acetamido-4,6-dideoxy-D-galactose + Undecaprenyl-diphospho-N-acetylglucosamine-N-acetylmannosaminuronate <=> dTDP + Undecaprenyl-diphospho N-acetylglucosamine-N-acetylmannosaminuronate-N-acetamido-4,6-dideoxy-D-galactose (rxn08023; gapfilling)
  requires: TDP-N-acetylfucosamine:lipid II N-acetylfucosaminyltransferase (EC 2.4.1.325)
Acetyl-CoA + Anthranilate => CoA + N-Acetylanthranilate (rxn08034; gapfilling)
H2O + N-Acetyl-D-galactosamine 1-phosphate => Phosphate + H+ + N-Acetyl-D-chondrosamine (rxn08035; gapfilling)
H2O + N-Acetyl-D-glucosamine1-phosphate => Phosphate + N-Acetyl-D-glucosamine (rxn08038; gapfilling)
FAD + 2 H+ + strcoa <=> FADH2 + (2E)-Octadecenoyl-CoA (rxn08053; gapfilling)
AMP + GTP + H+ <=> ADP + GDP (rxn08066; gapfilling)
AMP + H+ + ITP <=> ADP + IDP (rxn08067; gapfilling)
H2O + N-Acetyl-D-glucosamine(anhydrous)N-Acetylmuramyl-tripeptide <=> L-alanine-D-glutamate-meso-2,6-diaminoheptanedioate + N-Acetyl-D-glucosamine(anhydrous)N-Acetylmuramic acid (rxn08073; gapfilling)
  requires: N-acetylmuramoyl-L-alanine amidase (EC 3.5.1.28) AmpD OR 1,6-anhydro-N-acetylmuramyl-L-alanine amidase OR N-acetylmuramoyl-L-alanine amidase (EC 3.5.1.28)
H2O + N-Acetyl-D-glucosamine(anhydrous)N-Acetylmuramyl-tripeptide <=> N-Acetyl-D-glucosamine + 1,6-anhydrous-N-Acetylmuramyl-tripeptide (rxn08074; gapfilling)
H2O + N-Acetyl-D-glucosamine(anhydrous)N-Acetylmuramyl-tetrapeptide <=> L-alanine-D-glutamate-meso-2,6-diaminoheptanedioate-D-alanine + N-Acetyl-D-glucosamine(anhydrous)N-Acetylmuramic acid (rxn08076; gapfilling)
  requires: N-acetylmuramoyl-L-alanine amidase (EC 3.5.1.28) AmpD OR 1,6-anhydro-N-acetylmuramyl-L-alanine amidase OR N-acetylmuramoyl-L-alanine amidase (EC 3.5.1.28)
H2O + N-Acetyl-D-glucosamine(anhydrous)N-Acetylmuramyl-tetrapeptide <=> D-Alanine + N-Acetyl-D-glucosamine(anhydrous)N-Acetylmuramyl-tripeptide (rxn08077; gapfilling)
H2O + N-Acetyl-D-glucosamine(anhydrous)N-Acetylmuramyl-tetrapeptide <=> N-Acetyl-D-glucosamine + 1,6-anhydrous-N-Acetylmuramyl-tetrapeptide (rxn08078; gapfilling)
  requires: Beta N-acetyl-glucosaminidase (EC 3.2.1.52)
H2O + N-Acetyl-D-glucosamine(anhydrous)N-Acetylmuramic acid <=> N-Acetyl-D-glucosamine + 1,6-anhydrous-N-Acetylmuramate (rxn08080; gapfilling)
L-alanine-D-glutamate <=> L-alanine-L-glutamate (rxn08100; gapfilling)
  requires: L-alanine-DL-glutamate epimerase OR L-alanine-DL-glutamate epimerase (EC 5.1.1.n1)
Pyridoxal phosphate + L-Alanine <=> Pyruvate + Pyridoxamine phosphate (rxn08103; gapfilling)
applipoprotein + phosphatidylethanolamine dihexadecanoyl <=> H+ + Lipoprotein + 2-Acyl-sn-glycero-3-phosphoethanolamine (n-C16:0) (rxn08119; gapfilling)
  requires: Apolipoprotein N-acyltransferase (EC 2.3.1.-) OR Copper homeostasis protein CutE
applipoprotein + Phosphatidylglycerol dihexadecanoyl <=> H+ + Lipoprotein + 2-Acyl-sn-glycero-3-phosphoglycerol hexadecanoyl (rxn08120; gapfilling)
  requires: Apolipoprotein N-acyltransferase (EC 2.3.1.-) OR Copper homeostasis protein CutE
H2O + 1,6-anhydrous-N-Acetylmuramyl-tripeptide <=> L-alanine-D-glutamate-meso-2,6-diaminoheptanedioate + 1,6-anhydrous-N-Acetylmuramate (rxn08123; gapfilling)
  requires: N-acetylmuramoyl-L-alanine amidase (EC 3.5.1.28) AmpD OR 1,6-anhydro-N-acetylmuramyl-L-alanine amidase OR N-acetylmuramoyl-L-alanine amidase (EC 3.5.1.28)
H2O + 1,6-anhydrous-N-Acetylmuramyl-tetrapeptide <=> L-alanine-D-glutamate-meso-2,6-diaminoheptanedioate-D-alanine + 1,6-anhydrous-N-Acetylmuramate (rxn08124; gapfilling)
  requires: N-acetylmuramoyl-L-alanine amidase (EC 3.5.1.28) AmpD OR 1,6-anhydro-N-acetylmuramyl-L-alanine amidase OR N-acetylmuramoyl-L-alanine amidase (EC 3.5.1.28)
H2O + 1,6-anhydrous-N-Acetylmuramyl-tetrapeptide <=> D-Alanine + 1,6-anhydrous-N-Acetylmuramyl-tripeptide (rxn08125; gapfilling)
H2O + ATP + 1,6-anhydrous-N-Acetylmuramate => ADP + MurNAc 6-phosphate (rxn08136; gapfilling)
  requires: Anhydro-N-acetylmuramic acid kinase (EC 2.7.1.-) OR anhydro-N-acetylmuramic acid kinase (EC 2.7.1.170)
L-Aspartate + Ubiquinone-8 <=> H+ + Iminoaspartate + Ubiquinol-8 (rxn08166; gapfilling)
L-Aspartate + Menaquinone 8 <=> H+ + Iminoaspartate + Menaquinol 8 (rxn08167; gapfilling)
L-Aspartate + Fumarate <=> Succinate + H+ + Iminoaspartate (rxn08168; gapfilling)
2 S-Adenosyl-L-methionine + phosphatidylethanolamine dihexadec-9enoyl <=> 2 S-Adenosyl-homocysteine + 3 H+ + cyclopropane phosphatidylethanolamine dihexadec-9,10-cyclo-anoyl (rxn08206; gapfilling)
2 S-Adenosyl-L-methionine + Phosphatidylglycerol dihexadec-9-enoyl <=> 2 S-Adenosyl-homocysteine + 2 H+ + cyclopropane phosphatidylglycerol dihexadec-9,10-cyclo-anoyl (rxn08207; gapfilling)
2 S-Adenosyl-L-methionine + phosphatidylethanolamine dioctadec-11-enoyl <=> 2 S-Adenosyl-homocysteine + 3 H+ + cyclopropane phosphatidylethanolamine dioctadec-11,12-cyclo-anoyl (rxn08208; gapfilling)
2 S-Adenosyl-L-methionine + Phosphatidylglycerol dioctadec-11-enoyl <=> 2 S-Adenosyl-homocysteine + 2 H+ + cyclopropane phosphatidylglycerol dioctadec-11,12-cyclo-anoyl (rxn08209; gapfilling)
H2O + cardiolipin tetradodecanoyl <=> 1,2-didodecanoyl-sn-glycerol 3-phosphate + Phosphatidylglycerol didodecanoyl (rxn08219; gapfilling)
H2O + cardiolipin tetratetradecanoyl <=> 1,2-ditetradecanoyl-sn-glycerol 3-phosphate + Phosphatidylglycerol ditetradecanoyl (rxn08220; gapfilling)
H2O + cardiolipin tetratetradec-7-enoyl <=> 1,2-ditetradec-7-enoyl-sn-glycerol 3-phosphate + Phosphatidylglycerol ditetradec-7-enoyl (rxn08221; gapfilling)
H2O + cardiolipin tetrahexadecanoyl <=> 1,2-dihexadecanoyl-sn-glycerol 3-phosphate + Phosphatidylglycerol dihexadecanoyl (rxn08222; gapfilling)
H2O + cardiolipin tetrahexadec-9-enoyl <=> 1,2-dihexadec-9-enoyl-sn-glycerol 3-phosphate + Phosphatidylglycerol dihexadec-9-enoyl (rxn08223; gapfilling)
H2O + cardiolipin tetraoctadecanoyl <=> 1,2-dioctadecanoyl-sn-glycerol 3-phosphate + Phosphatidylglycerol dioctadecanoyl (rxn08224; gapfilling)
H2O + cardiolipin tetraoctadec-11-enoyl <=> 1,2-dioctadec-11-enoyl-sn-glycerol 3-phosphate + Phosphatidylglycerol dioctadec-11-enoyl (rxn08225; gapfilling)
2 Phosphatidylglycerol didodecanoyl <=> Glycerol + cardiolipin tetradodecanoyl (rxn08226; gapfilling)
2 Phosphatidylglycerol ditetradecanoyl <=> Glycerol + cardiolipin tetratetradecanoyl (rxn08227; gapfilling)
2 Phosphatidylglycerol ditetradec-7-enoyl <=> Glycerol + cardiolipin tetratetradec-7-enoyl (rxn08228; gapfilling)
2 Phosphatidylglycerol dihexadecanoyl <=> Glycerol + cardiolipin tetrahexadecanoyl (rxn08229; gapfilling)
2 Phosphatidylglycerol dihexadec-9-enoyl <=> Glycerol + cardiolipin tetrahexadec-9-enoyl (rxn08230; gapfilling)
2 Phosphatidylglycerol dioctadecanoyl <=> Glycerol + cardiolipin tetraoctadecanoyl (rxn08231; gapfilling)
2 Phosphatidylglycerol dioctadec-11-enoyl <=> Glycerol + cardiolipin tetraoctadec-11-enoyl (rxn08232; gapfilling)
Carnitine + gamma-butyrobetainyl-CoA <=> H+ + gamma-butyrobetaine + Carnitinyl-CoA (rxn08254; gapfilling)
  requires: Crotonobetainyl-CoA:carnitine CoA-transferase (EC 2.8.3.-) OR Crotonobetainyl-CoA:carnitine CoA-transferase (EC 2.8.3.21)
ATP + CoA + Carnitine => ADP + Phosphate + Carnitinyl-CoA (rxn08255; gapfilling)
  requires: Crotonobetaine carnitine-CoA ligase (EC 6.3.2.-) OR Crotonobetaine--CoA ligase OR Carnitine--CoA ligase
H+ + Carnitinyl-CoA <=> D-carnitinyl-CoA (rxn08256; gapfilling)
crotonobetaine + Carnitinyl-CoA => Carnitine + crotonobetainyl-CoA (rxn08257; conditional)
  requires: Crotonobetainyl-CoA:carnitine CoA-transferase (EC 2.8.3.-)
H2O + H+ + dATP <=> NH3 + dITP (rxn08313; gapfilling)
H2O + 2,3-dihydroxybenzoylserine <=> L-Serine + 2,3-Dihydroxybenzoate (rxn08328; gapfilling)
NADPH + H+ + 2,5-diketo-D-gluconate <=> NADP + 2-Dehydro-L-gulonate (rxn08345; conditional)
NADH + H+ + 2,5-diketo-D-gluconate <=> NAD + 5-Dehydrogluconate (rxn08346; gapfilling)
NADPH + H+ + 2,5-diketo-D-gluconate <=> NADP + 5-Dehydrogluconate (rxn08347; conditional)
  requires: 2-ketoaldonate reductase, broad specificity (EC 1.1.1.215) (EC 1.1.1.-) OR 2-ketoaldonate reductase, broad specificity (EC 1.1.1.215) OR gluconate 2-dehydrogenase (EC 1.1.1.215)
S-Adenosyl-L-methionine + 2-Octaprenyl-3-methyl-5-hydroxy-6-methoxy-1,4-benzoquinol <=> S-Adenosyl-homocysteine + H+ + Ubiquinol-8 (rxn08353; gapfilling)
  requires: 3-demethylubiquinol 3-O-methyltransferase (EC 2.1.1.64)
ATP + 1-Deoxy-D-xylulose => ADP + H+ + 1-deoxy-D-xylulose5-phosphate (rxn08380; gapfilling)
  requires: Xylulose kinase (EC 2.7.1.17)
NADH + H+ + trans-3-cis-5-dodecenoyl-[acyl-carrier protein] <=> NAD + cis-dodec-5-enoyl-[acyl-carrier protein] (rxn08386; gapfilling)
NADPH + H+ + trans-3-cis-5-dodecenoyl-[acyl-carrier protein] <=> NADP + cis-dodec-5-enoyl-[acyl-carrier protein] (rxn08387; gapfilling)
NADH + H+ + trans-3-cis-7-myristoleoyl-[acyl-carrier protein] <=> NAD + Tetradecenoyl-ACP (rxn08390; gapfilling)
NADPH + H+ + trans-3-cis-7-myristoleoyl-[acyl-carrier protein] <=> NADP + Tetradecenoyl-ACP (rxn08391; gapfilling)
NADH + H+ + trans-3-cis-9-palmitoleoyl-[acyl-carrier protein] <=> NAD + Hexadecenoyl-ACP (rxn08394; gapfilling)
NADPH + H+ + trans-3-cis-9-palmitoleoyl-[acyl-carrier protein] <=> NADP + Hexadecenoyl-ACP (rxn08395; gapfilling)
NADH + H+ + trans-octadec-2-enoyl-[acyl-carrier protein] <=> NAD + Octadecanoyl-ACP (rxn08396; gapfilling)
  requires: Enoyl-[acyl-carrier-protein] reductase [NADH] (EC 1.3.1.9) OR Enoyl-[acyl-carrier-protein] reductase [FMN, NADH] (EC 1.3.1.9), FabK => refractory to triclosan OR Enoyl-[acyl-carrier-protein] reductase of FASI (EC 1.3.1.9)
NADPH + H+ + trans-octadec-2-enoyl-[acyl-carrier protein] <=> NADP + Octadecanoyl-ACP (rxn08397; gapfilling)
NADH + H+ + trans-3-cis-11-vacceoyl-[acyl-carrier protein] <=> NAD + Octadecenoyl-ACP (rxn08398; gapfilling)
NADPH + H+ + trans-3-cis-11-vacceoyl-[acyl-carrier protein] <=> NADP + Octadecenoyl-ACP (rxn08399; gapfilling)
4 H+ + core oligosaccharide lipid A + (enterobacterial common antigen)x4 undecaprenyl-diphosphate <=> Bactoprenyl diphosphate + (enterobacterial common antigen)x4 core oligosaccharide lipid A (rxn08407; gapfilling)
2 Undecaprenyl-diphospho N-acetylglucosamine-N-acetylmannosaminuronate-N-acetamido-4,6-dideoxy-D-galactose <=> Bactoprenyl diphosphate + (enterobacterial common antigen)x2 undecaprenyl-diphosphate (rxn08408; gapfilling)
(enterobacterial common antigen)x2 undecaprenyl-diphosphate + Undecaprenyl-diphospho N-acetylglucosamine-N-acetylmannosaminuronate-N-acetamido-4,6-dideoxy-D-galactose <=> Bactoprenyl diphosphate + (enterobacterial common antigen)x3 undecaprenyl-diphosphate (rxn08409; gapfilling)
(enterobacterial common antigen)x3 undecaprenyl-diphosphate + Undecaprenyl-diphospho N-acetylglucosamine-N-acetylmannosaminuronate-N-acetamido-4,6-dideoxy-D-galactose <=> Bactoprenyl diphosphate + (enterobacterial common antigen)x4 undecaprenyl-diphosphate (rxn08410; gapfilling)
3 H+ + kdo2-lipid iva + Hexadecenoyl-ACP => ACP + KDO(2)-lipid IV(A) with palmitoleoyl (rxn08417; gapfilling)
Myristoyl-ACP + KDO(2)-lipid IV(A) with palmitoleoyl => ACP + cold adapted KDO(2)-lipid (A) (rxn08418; gapfilling)
3 (2,3-Dihydroxybenzoyl)adenylate + 3 L-seryl-AMP <=> 6 AMP + 12 H+ + Enterobactin (rxn08420; gapfilling)
3 H2O + Enterobactin <=> 3 H+ + 3 2,3-dihydroxybenzoylserine (rxn08421; gapfilling)
D-fructose-6-phosphate <=> Glyceraldehyde3-phosphate + Glycerone (rxn08429; gapfilling)
H2O + D-fructose-6-phosphate => Phosphate + D-Fructose (rxn08430; gapfilling)
H2O + Tetradecenoyl-ACP => ACP + tetradecenoate (rxn08435; gapfilling)
H2O + Palmitoyl-ACP => Palmitate + ACP (rxn08436; gapfilling)
H2O + Hexadecenoyl-ACP => ACP + hexadecenoate (rxn08437; gapfilling)
H2O + Decanoyl-CoA => CoA + H+ + Decanoate (rxn08439; gapfilling)
H2O + Lauroyl-CoA => CoA + H+ + ddca (rxn08440; gapfilling)
  requires: Acyl-CoA thioesterase II (EC 3.1.2.-)
H2O + Myristoyl-CoA => CoA + H+ + Myristic acid (rxn08441; gapfilling)
  requires: Acyl-CoA thioesterase II (EC 3.1.2.-)
H2O + Tetradecenoyl-CoA => CoA + 2 H+ + tetradecenoate (rxn08442; gapfilling)
  requires: Acyl-CoA thioesterase II (EC 3.1.2.-)
H2O + Hexadecenoyl-CoA => CoA + 2 H+ + hexadecenoate (rxn08443; gapfilling)
H2O + Octadecenoyl-CoA => CoA + 2 H+ + octadecenoate (rxn08445; gapfilling)
H2O + Hexanoyl-CoA => CoA + H+ + Hexanoate (rxn08446; gapfilling)
H2O + Octanoyl-CoA => CoA + H+ + octanoate (rxn08447; gapfilling)
NADH + FAD + 2 H+ <=> NAD + FADH2 (rxn08458; conditional)
  requires: NAD(P)H-flavin reductase (EC 1.5.1.29) (EC 1.16.1.3)
NAD + hydroxymethylglutathione <=> NADH + H+ + S-Formylglutathione (rxn08460; gapfilling)
GSH + Formaldehyde <=> hydroxymethylglutathione (rxn08463; gapfilling)
FADH2 + 2 Fe+3 <=> FAD + 3 H+ + 2 Fe+2 (rxn08491; gapfilling)
Enterobactin + Fe+3 <=> Fe-enterochlin (rxn08502; spontaneous)
NADPH + H+ + flavodoxin (oxidized) <=> NADP + flavodoxin (reduced) (rxn08519; gapfilling)
NADH + 2 H+ + Riboflavin <=> NAD + Reduced riboflavin (rxn08521; conditional)
  requires: NAD(P)H-flavin reductase (EC 1.5.1.41) (EC 1.16.1.3)
H2O + fructoselysine Phosphate <=> L-Lysine + H+ + D-glucose-6-phosphate (rxn08530; gapfilling)
ATP + fructoselysine => ADP + fructoselysine Phosphate (rxn08532; gapfilling)
  requires: Fructoselysine kinase (EC 2.7.1.-)
H2O + D-Galactose 1-phosphate => Phosphate + Galactose (rxn08571; gapfilling)
  requires: Glucose-1-phosphatase (EC 3.1.3.10)
H2O + O2 + gamma-glutamyl-putrescine => NH3 + H2O2 + gamma-glutamyl-gamma-butyraldehyde (rxn08603; gapfilling)
ATP + L-Glutamate + Putrescine => ADP + Phosphate + H+ + gamma-glutamyl-putrescine (rxn08604; gapfilling)
Glycogen <=> branching glycogen (rxn08605; gapfilling)
Acetyl-CoA + D-Glucose => CoA + 6-Acetyl-D-glucose (rxn08607; gapfilling)
NADPH + H+ + GDP-4-oxo-L-fucose <=> NADP + GDP-L-fucose (rxn08666; gapfilling)
H2O + GppppG <=> 2 GDP (rxn08667; gapfilling)
  requires: Bis(5'-nucleosyl)-tetraphosphatase, symmetrical (EC 3.6.1.41)
2 GSH + glutaredoxin (oxidized) <=> Oxidized glutathione + glutaredoxin (reduced) (rxn08670; gapfilling)
H2O + D-Glucuronate 1-phosphate => Phosphate + H+ + Glucuronate (rxn08684; gapfilling)
2 O2 + H2S => Sulfate + H+ (rxn08688; gapfilling)
Hexadecenoyl-CoA <=> H+ + (2E)-Hexadecenoyl-CoA (rxn08706; gapfilling)
Acetyl-CoA + Hexanoate <=> Acetate + Hexanoyl-CoA (rxn08733; gapfilling)
CoA + 3-Oxostearoyl-CoA <=> Acetyl-CoA + H+ + Palmitoyl-CoA (rxn08767; gapfilling)
3 H+ + core oligosaccharide lipid A + undecaprenyl phosphate-4-amino-4-deoxy-L-arabinose <=> Undecaprenylphosphate + 4-Amino-4-deoxy-L-arabinose modified core oligosaccharide lipid A (rxn08772; gapfilling)
H2O + L-alanine-D-glutamate-meso-2,6-diaminoheptanedioate <=> meso-2,6-Diaminopimelate + L-alanine-D-glutamate (rxn08773; gapfilling)
H2O + L-alanine-L-glutamate <=> L-Glutamate + L-Alanine (rxn08775; gapfilling)
2-Acyl-sn-glycero-3-phosphoethanolamine dodecanoyl + Phosphatidylglycerol didodecanoyl <=> Glycerophosphoethanolamine + acyl phosphatidylglycerol dodecanoyl (rxn08824; gapfilling)
2-Acyl-sn-glycero-3-phosphoethanolamine tetradecanoyl + Phosphatidylglycerol ditetradecanoyl <=> Glycerophosphoethanolamine + acyl phosphatidylglycerol tetradecanoyl (rxn08825; gapfilling)
2-Acyl-sn-glycero-3-phosphoethanolamine tetradec-7-enoyl + Phosphatidylglycerol ditetradec-7-enoyl <=> Glycerophosphoethanolamine + acyl phosphatidylglycerol tetradec-7-enoyl (rxn08826; gapfilling)
2-Acyl-sn-glycero-3-phosphoethanolamine (n-C16:0) + Phosphatidylglycerol dihexadecanoyl <=> Glycerophosphoethanolamine + acyl phosphatidylglycerol hexadecanoyl (rxn08827; gapfilling)
2-Acyl-sn-glycero-3-phosphoethanolamine hexadec-9-enoyl + Phosphatidylglycerol dihexadec-9-enoyl <=> Glycerophosphoethanolamine + acyl phosphatidylglycerol hexadec-9-enoyl (rxn08828; gapfilling)
2-Acyl-sn-glycero-3-phosphoethanolamine (n-C18:0) + Phosphatidylglycerol dioctadecanoyl <=> Glycerophosphoethanolamine + acyl phosphatidylglycerol octadecanoyl (rxn08829; gapfilling)
2-Acyl-sn-glycero-3-phosphoethanolamine octadec-11-enoyl + Phosphatidylglycerol dioctadec-11-enoyl <=> Glycerophosphoethanolamine + acyl phosphatidylglycerol octadec-11-enoyl (rxn08830; gapfilling)
2-Acyl-sn-glycero-3-phosphoglycerol dodecanoyl + Phosphatidylglycerol didodecanoyl <=> Glycerophosphoglycerol + acyl phosphatidylglycerol dodecanoyl (rxn08831; gapfilling)
2-Acyl-sn-glycero-3-phosphoglycerol tetradecanoyl + Phosphatidylglycerol ditetradecanoyl <=> Glycerophosphoglycerol + acyl phosphatidylglycerol tetradecanoyl (rxn08832; gapfilling)
2-Acyl-sn-glycero-3-phosphoglycerol tetradec-7-enoyl + Phosphatidylglycerol ditetradec-7-enoyl <=> Glycerophosphoglycerol + acyl phosphatidylglycerol tetradec-7-enoyl (rxn08833; gapfilling)
2-Acyl-sn-glycero-3-phosphoglycerol hexadecanoyl + Phosphatidylglycerol dihexadecanoyl <=> Glycerophosphoglycerol + acyl phosphatidylglycerol hexadecanoyl (rxn08834; gapfilling)
2-Acyl-sn-glycero-3-phosphoglycerol hexadec-9-enoyl + Phosphatidylglycerol dihexadec-9-enoyl <=> Glycerophosphoglycerol + acyl phosphatidylglycerol hexadec-9-enoyl (rxn08835; gapfilling)
2-Acyl-sn-glycero-3-phosphoglycerol octadecanoyl + Phosphatidylglycerol dioctadecanoyl <=> Glycerophosphoglycerol + acyl phosphatidylglycerol octadecanoyl (rxn08836; gapfilling)
2-Acyl-sn-glycero-3-phosphoglycerol octadec-11-enoyl + Phosphatidylglycerol dioctadec-11-enoyl <=> Glycerophosphoglycerol + acyl phosphatidylglycerol octadec-11-enoyl (rxn08837; gapfilling)
Malonyl-acyl-carrierprotein- => CO2 + Acetyl-ACP (rxn08861; conditional)
H2O + two disacharide linked murein units, pentapeptide crosslinked tetrapeptide (A2pm->D-ala) (middle of chain) <=> D-Alanine + two disacharide linked murein units, tetrapeptide corsslinked tetrapeptide (A2pm->D-ala) (middle of chain) (rxn08890; gapfilling)
  requires: D-alanyl-D-alanine carboxypeptidase (EC 3.4.16.4)
H2O + three disacharide linked murein units (pentapeptide crosslinked tetrapeptide (A2pm->D-ala) tetrapeptide corsslinked tetrapeptide (A2pm->D-ala)) (middle of chain) <=> D-Alanine + three disacharide linked murein units (tetrapeptide crosslinked tetrapeptide (A2pm->D-ala) & tetrapeptide corsslinked tetrapeptide (A2pm->D-ala)) (middle of chain) (rxn08891; gapfilling)
H2O + two linked disacharide pentapeptide and tetrapeptide murein units (uncrosslinked, middle of chain) <=> D-Alanine + two linked disacharide tetrapeptide murein units (uncrosslinked, middle of chain) (rxn08893; gapfilling)
  requires: D-alanyl-D-alanine carboxypeptidase (EC 3.4.16.4)
H2O + two linked disacharide pentapeptide and tripeptide murein units (uncrosslinked, middle of chain) <=> D-Alanine + two linked disacharide tetrapeptide and tripeptide murein units (uncrosslinked, middle of chain) (rxn08894; gapfilling)
H2O + two disacharide linked murein units, tetrapeptide corsslinked tetrapeptide (A2pm->D-ala) (middle of chain) <=> two linked disacharide tetrapeptide murein units (uncrosslinked, middle of chain) (rxn08895; gapfilling)
  requires: D-alanyl-D-alanine carboxypeptidase (EC 3.4.16.4) OR Murein endopeptidase OR Murein-DD-endopeptidase (EC 3.4.99.-)
H2O + two disacharide linked murein units, tripeptide crosslinked tetrapeptide (A2pm->D-ala) (middle of chain) <=> two linked disacharide tetrapeptide and tripeptide murein units (uncrosslinked, middle of chain) (rxn08896; gapfilling)
  requires: Murein endopeptidase OR Murein-DD-endopeptidase (EC 3.4.99.-)
H2O + two disacharide linked murein units, pentapeptide crosslinked tetrapeptide (A2pm->D-ala) (middle of chain) <=> two linked disacharide pentapeptide and tetrapeptide murein units (uncrosslinked, middle of chain) (rxn08897; gapfilling)
  requires: Murein-DD-endopeptidase (EC 3.4.99.-)
H2O + three disacharide linked murein units (tetrapeptide crosslinked tetrapeptide (A2pm->D-ala) & tetrapeptide corsslinked tetrapeptide (A2pm->D-ala)) (middle of chain) <=> three disacharide linked murein units (tetrapeptide crosslinked tetrapeptide (A2pm->D-ala), one uncrosslinked tetrapaptide) (middle of chain) (rxn08898; gapfilling)
  requires: D-alanyl-D-alanine carboxypeptidase (EC 3.4.16.4)
H2O2 + L-Methionine <=> H2O + L-Methionine Sulfoxide (rxn08912; gapfilling)
H2O2 + L-Methionine <=> H2O + L-methionine-R-sulfoxide (rxn08913; gapfilling)
trdrd + L-Methionine Sulfoxide <=> H2O + L-Methionine + trdox (rxn08918; gapfilling)
  requires: Biotin sulfoxide reductase OR Free methionine-(S)-sulfoxide reductase
trdrd + L-methionine-R-sulfoxide <=> H2O + L-Methionine + trdox (rxn08919; gapfilling)
H2O + two disacharide linked murein units, pentapeptide crosslinked tetrapeptide (A2pm->D-ala) (middle of chain) <=> Ala-Ala + two disacharide linked murein units, tripeptide crosslinked tetrapeptide (A2pm->D-ala) (middle of chain) (rxn08926; gapfilling)
H2O + two linked disacharide tetrapeptide murein units (uncrosslinked, middle of chain) <=> D-Alanine + two linked disacharide tetrapeptide and tripeptide murein units (uncrosslinked, middle of chain) (rxn08927; gapfilling)
H2O + two linked disacharide tetrapeptide and tripeptide murein units (uncrosslinked, middle of chain) <=> D-Alanine + two linked disacharide tripeptide murein units (uncrosslinked, middle of chain) (rxn08929; gapfilling)
H2O + two disacharide linked murein units, pentapeptide corsslinked tripeptide (A2pm->A2pm) (middle of chain) <=> Ala-Ala + two disacharide linked murein units, tripeptide crosslinked tripeptide (A2pm->A2pm) (middle of chain) (rxn08930; gapfilling)
H2O + two disacharide linked murein units, tripeptide crosslinked tripeptide (A2pm->A2pm) (middle of chain) <=> two linked disacharide tripeptide murein units (uncrosslinked, middle of chain) (rxn08931; gapfilling)
H2O + two disacharide linked murein units, pentapeptide corsslinked tripeptide (A2pm->A2pm) (middle of chain) <=> two linked disacharide pentapeptide and tripeptide murein units (uncrosslinked, middle of chain) (rxn08932; gapfilling)
two linked disacharide tetrapeptide murein units (uncrosslinked, middle of chain) <=> 2 N-Acetyl-D-glucosamine(anhydrous)N-Acetylmuramyl-tetrapeptide (rxn08937; gapfilling)
  requires: Membrane-bound lytic murein transglycosylase E (EC 3.2.1.-) OR Membrane-bound lytic murein transglycosylase A precursor (EC 3.2.1.-)
two linked disacharide tetrapeptide and tripeptide murein units (uncrosslinked, middle of chain) <=> N-Acetyl-D-glucosamine(anhydrous)N-Acetylmuramyl-tripeptide + N-Acetyl-D-glucosamine(anhydrous)N-Acetylmuramyl-tetrapeptide (rxn08938; gapfilling)
  requires: Membrane-bound lytic murein transglycosylase E (EC 3.2.1.-)
two linked disacharide tripeptide murein units (uncrosslinked, middle of chain) <=> 2 N-Acetyl-D-glucosamine(anhydrous)N-Acetylmuramyl-tripeptide (rxn08939; gapfilling)
  requires: Membrane-bound lytic murein transglycosylase A precursor (EC 3.2.1.-)
three disacharide linked murein units (tetrapeptide crosslinked tetrapeptide (A2pm->D-ala), one uncrosslinked tetrapaptide) (middle of chain) <=> N-Acetyl-D-glucosamine(anhydrous)N-Acetylmuramyl-tetrapeptide + two disacharide linked murein units, tetrapeptide corsslinked tetrapeptide (A2pm->D-ala) (middle of chain) (rxn08940; gapfilling)
  requires: Membrane-bound lytic murein transglycosylase E (EC 3.2.1.-) OR Membrane-bound lytic murein transglycosylase A precursor (EC 3.2.1.-)